Reaction: Glutamine <-> Glutamine (SABIO-RK)

Oryctolagus cuniculus: enzyme, SLC7A8 (Q9N1Q4), SLC3A2 (P08195), SLC7A8 (Q9N1Q4). Source: Cloning and functional characterization of a Na(+)-independent, broad-specific neutral amino acid transporter from mammalian intestine (PMID 10631289).
  - Glutamine => Glutamine; tissue intestine; recombinant; pH 7.5; Km(Glutamine) 0.000316 ± 6.7e-05 M, concentration(Glutamine) 0 to 0.002 M
  - Glutamine => Glutamine; tissue intestine; inhibited by Threonine
  - Glutamine => Glutamine; tissue intestine; inhibited by Phenylalanine
  - Glutamine => Glutamine; tissue intestine; inhibited by Tryptophan
  - Glutamine => Glutamine; tissue intestine; inhibited by Leucine
  - Glutamine => Glutamine; tissue intestine; inhibited by Alanine
  - Glutamine => Glutamine; tissue intestine; inhibited by Glutamine
  - Glutamine => Glutamine; tissue intestine; inhibited by Serine
Rattus norvegicus: enzyme, Slc38a1 (Q9JM15). Source: Cloning and functional identification of a neuronal glutamine transporter (PMID 10660562).
  - Glutamine => Glutamine; tissue cerebellar granule neuron; cofactor Na+; rate law Michaelis-Menten; recombinant; 37 °C; concentration(Glutamine) 1e-05 to 0.002 M, concentration(Na+) 0.125 M, Vmax 1.667e-11 ± 4.333e-12 mol/s, Km(Glutamine) 0.000489 ± 8.8e-05 M
  - Glutamine => Glutamine; tissue cerebellar granule neuron; cofactor Na+; rate law Michaelis-Menten; recombinant; 37 °C; concentration(Glutamine) 1e-05 to 0.002 M, Vmax 4.667e-11 ± 1.2e-11 mol/s, concentration(Na+) 0.125 M, Km(Glutamine) 0.000582 ± 0.0001 M